Pathway figure: Aflatoxin B1 Negatively Regulates Wnt/Beta-Catenin Signaling Pathway through Activating miR-33a
Paper: Aflatoxin B1 Negatively Regulates Wnt/β-Catenin Signaling Pathway through Activating miR-33a. Yi Fang, et al. PLoS One. 2013;8(8):e73004. PMC3754916, F8

Caption: . miRNAs negatively regulate β-catenin when cells are exposed to aﬂatoxin B1.
